Causal activity model. Organism: Xenopus laevis.

1. activity of six1.L [mutant phenotype: PMID 31980437]
   is causally upstream of or within inner ear morphogenesis [mutant phenotype: PMID 31980437]

Gene products: six1.L

Model: Six1 proteins with human branchio-oto-renal mutations differentially affect cranial gene expression and otic development.